Bromethalin
KEGG compound C18697

Properties
Formula: C14H7Br3F3N3O4
Exact mass: 574.7939
Mol weight: 577.93

Classification
Pesticides > Pesticides > Rodenticides > Others

Cross-references
CAS: 63333-35-7
PubChem: 124489371
